Shikimate dehydrogenase (NADP(+)) (gene AROE, UniProt Q1JFS6, HMDBP12925); also called SDH

Organism: Streptococcus pyogenes MGAS10270
EC: 1.1.1.25
Specific function: Involved in the biosynthesis of the chorismate, which leads to the biosynthesis of aromatic amino acids. Catalyzes the reversible NADPH linked reduction of 3-dehydroshikimate (DHSA) to yield shikimate (SA).
Domains: Shikimate_dh_N (PF08501), SDH_C (PF18317)

Associated metabolites:
D-Erythrose

Pathways:
Biosynthesis of amino acids (map01230); Biosynthesis of secondary metabolites (map01110); chorismate biosynthesis; Phenylalanine, tyrosine and tryptophan biosynthesis (map00400)

Gene Ontology:
Biological process: cellular amino acid biosynthetic process; aromatic amino acid family biosynthetic process; chorismate biosynthetic process; shikimate metabolic process
Molecular function: NADP binding; shikimate 3-dehydrogenase (NADP+) activity

References:
PMID 16636287